Zbed6 (MGI:MGI:3828086)
Organism: Mus musculus
Type: Gene Ontology causal activity model

Annotated activities:
- Zbed6 acts causally upstream of or within blastocyst hatching [mutant phenotype: PMID 27869233]
- Zbed6 acts causally upstream of or within negative regulation of transcription by RNA polymerase II (input Igf2) [direct assay: PMID 20134481]
Other statements:
- Zbed6 (located in nucleus (part of type B pancreatic cell)) [direct assay: PMID 24043816]